Increase, Liver fibrosis
Key event 344, AOP-Wiki

Level of organisation: Organ
Organ: liver
Component: process liver fibrosis (MP:0003333), object liver (UBERON:0002107), action occurrence
Upstream events: Increase, Collagen accumulation; Increase, Extracellular matrix deposition; Activation of inflammation pathway; modulation, Extracellular Matrix Composition; Apoptosis
Downstream events: Increase, Regenerative nodule formation
Taxa (evidence): human (high), Rattus norvegicus (high), mouse (high)
Life stages: All life stages
Sex: Unspecific

Part of:
- Protein Alkylation leading to Liver Fibrosis (AOP 38, as adverse outcome)
- Endocytic lysosomal uptake leading to liver fibrosis (AOP 144, as adverse outcome)
- Inhibition of Angiotensin-converting enzyme 2 leading to liver fibrosis (AOP 383, as adverse outcome)
- AhR activation leading to liver fibrosis (AOP 494, as adverse outcome)
- Increased 11β-Hydroxysteroid dehydrogenase type 1 activity leading to MASLD progression via insulin resistance-associated mitochondrial dysfunction (AOP 624, as adverse outcome)
- Increased 11β-Hydroxysteroid dehydrogenase type 1 activity leading to MASLD progression via insulin resistance-associated oxidative stress (AOP 625, as adverse outcome)
- Increased 11β-Hydroxysteroid dehydrogenase type 1 activity leading to MASLD progression via insulin resistance-associated endoplasmic reticulum stress (AOP 626, as adverse outcome)
- Increased 11β-Hydroxysteroid dehydrogenase type 1 activity leading to MASLD progression via lipogenesis-associated mitochondrial dysfunction (AOP 627, as adverse outcome)
- Increased 11β-Hydroxysteroid dehydrogenase type 1 activity leading to MASLD progression via lipogenesis-associated oxidative stress (AOP 628, as adverse outcome)
- Increased 11β-Hydroxysteroid dehydrogenase type 1 activity leading to MASLD progression via lipogenesis-associated endoplasmic reticulum stress (AOP 629, as adverse outcome)
- Co-exposure to microplastics and cadmium leading to progression from NAFLD to liver tumorigenesis (AOP 638, as adverse outcome)

How it works:
Liver fibrosis results from perpetuation of the normal wound healing response, as a result of repeated cycles of hepatocyte injury and repair and is a dynamic process, characterised by an excessive deposition of ECM (extracellular matrix) proteins including glycoproteins, collagens, and proteoglycans. It is usually secondary to hepatic injury and inflammation, and progresses at different rates depending on the aetiology of liver disease and is also influenced by environmental and genetic factors. If fibrosis continues, it disrupts the normal architecture of the liver, altering the normal function of the organ and ultimately leading to liver damage. Cirrhosis represents the final stage of fibrosis. It is characterised by fibrous septa which divide the parenchyma into regenerative nodules which leads to vascular modifications and portal hypertension with its complications of variceal bleeding, hepatic encephalopathy, ascites, and hepatorenal syndrome. In addition, this condition is largely associated with hepatocellular carcinoma with a further increase in the relative mortality rate (Bataller and Brenner, 2005; Merck Manual,2015)
Liver fibrosis is an important health issue with clear regulatory relevance. The burden of disease attributable to liver fibrosis is quite high; progressive hepatic fibrosis, ultimately leading to cirrhosis, is a significant contributor to global health burden (Lim and Kim, 2008). In the European Union, 0.1 % of the population is affected by cirrhosis, the most advanced stage of liver fibrosis with full architectural disturbances (Blachier et al., 2013). Besides the epidemiological relevance, liver fibrosis also imposes a considerable economic burden on society. Indeed, the only curative therapy for chronic liver failure is liver transplantation. More than 5.500 orthotopic liver transplantations are currently performed in Europe on a yearly basis, costing up to €100.000 the first year and €10.000 yearly thereafter (Van Agthoven et al., 2001).

How it is measured or detected:
Liver biopsy is an important part of the evaluation of patients with a variety of liver diseases. Besides establishing the diagnosis, the biopsy is often used to assess the severity of the disease. Until recently it has been assumed that fibrosis is an irreversible process, so most grading and staging systems have relatively few stages and are not very sensitive for describing changes in fibrosis. In all systems, the stages are determined by both the quantity and location of the fibrosis, with the formation of septa and nodules as major factors in the transition from one stage to the next. The absolute amount of fibrous tissue is variable within each stage, and there is considerable overlap between stages. Commonly used systems are the Knodell score with 4 stages - no fibrosis (score 0) to fibrous portal expansion (score 2) to bridging fibrosis (score 3) and Cirrhosis (score 4) – and the more sensitive Ishak fibrosis score with six stages - from no fibrosis (stage 0) over increasing fibrous expansion on portal areas (stages 1-2), bridging fibrosis (stages 3-4), and nodules (stage 5) to cirrhosis (stage 6) (Goodman, 2007). Liver biopsy is an invasive test with many possible complications and the potential for sampling error. Noninvasive tests become increasingly precise in identifying the amount of liver fibrosis through computer-assisted image analysis. Standard liver tests are of limited value in assessing the degree of fibrosis. Direct serologic markers of fibrosis include those associated with matrix deposition — e.g.procollagen type III amino-terminal peptide (P3NP), type I and IV collagens, laminin, hyaluronic acid, and chondrex. P3NP is the most widely studied marker of hepatic fibrosis. Other direct markers of fibrosis are those associated with matrix degradation, ie, matrix metalloproteinases 2 and 3 (MMP-2, MMP- 3) and tissue inhibitors of metalloproteinases 1 and 2 (TIMP-1, TIMP-2).These tests are not commercially available, and the components are not readily available in most clinical laboratories. Some indirect markers that combine several parameters are available but not very reliable. Conventional imaging studies (ultrasonography and computed tomography) are not sensitive for fibrosis. Hepatic elastography, a method for estimating liver stiffness, is a recent development in the noninvasive measurement of hepatic fibrosis. Currently, elastography can be accomplished by ultrasound or magnetic resonance. Liver biopsy is still needed if laboratory testing and imaging studies are inconclusive (Carey, 2010; Germani et al., 2011) .

Taxonomic applicability:
Human: Bataller and Brenner, 2005;Merck Manual, 2015; Blachier et al., 2013.
Rat, mouse: Liedtke et al., 2013

References:
- Bataller, R. and D.A. Brenner (2005), Liver Fibrosis, J.Clin. Invest, vol. 115, no. 2, pp. 209-218.
- Merck Manual available at: http://www.merckmanuals.com/professional/hepatic_and_biliary_disorders/fibrosis_and_cirrhosis/hepatic_fibrosis.html,(accessed 10 February 2015).
- Lim, Y. and W. Kim (2008), The global impact of hepatic fibrosis and end-stage liver disease, Clin Liver Dis, vol. 12, no. 4, pp. 733-746.
- Blachier, M. et al. (2013), The burden of liver disease in Europe: a review of available epidemiological data, J Hepatol, vol. 58, no. 3, pp. 593-608.
- Van Agthoven, M. et al. (2001), A comparison of the costs and effects of liver transplantation for acute and for chronic liver failure. Transpl Int, vol. 14, no. 2, pp. 87-94.
- Goodman, Z.D. (2007), Grading and staging systems for inflammation and fibrosis in chronic liver diseases, Journal of Hepatology, vol. 47, no. 4, pp. 598-607.
- Carey, E. (2010), Noninvasive tests for liver disease, fibrosis, and cirrhosis: Is liver biopsy obsolete? Cleveland Clinic Journal of Medicine, vol. 77, no. 8, pp. 519-527.
- Germani, G. et al. (2011), Assessment of Fibrosis and Cirrhosis in Liver Biopsies, Semin Liver Dis, vol. 31, no. 1, pp. 82-90. available at http://www.medscape.com/viewarticle/743946_2,(accessed 10 February 2015).
- Liedtke, C. et al. (2013), Experimental liver fibrosis research: update on animal models, legal issues and translational aspects, Fibrogenesis Tissue Repair, vol. 6, no. 1, p. 19.